SynGO synapse annotation of Rab7a
GO-CAM causal activity model. Organism: Rattus norvegicus.
Rationale: Rab7 is a marker for late endosomes (Zerial and McBride, 2001. PMID:11252952) Figure S30: STED imaging shows co-localization of Synaptophysin and RAB7A in cultured hippocampal neurons. Experimental description: M&M: "Neuronal hippocampal cultures were obtained from dissociated hippocampi of newborn rats" antibody: "Rab7 (# 9367; Cell Signaling Technology, Cambridge, UK)" note; this is a monoclonal antibody against RAB7A.

Annotated activities:
1. activity of Rab7a [cell-based assay, immunodetection assay, super-resolution microscopy: PMID 29950309]
   occurs in: presynaptic endosome (part of hippocampal formation) [PMID 29950309]

Gene products: Rab7a